EC 1.8.1.5: 2-oxopropyl-CoM reductase (carboxylating)

Reaction catalysed:
- coenzyme M + acetoacetate + NADP(+) = 2-oxopropyl-coenzyme M + CO2 + NADPH
Other names: 2-KPCC; NADPH:2-(2-ketopropylthio)ethanesulfonate oxidoreductase/carboxylase; NADPH:2-ketopropyl-coenzyme M oxidoreductase/carboxylase
Comments:
- Also acts on thioethers longer in chain length on the oxo side, e.g. 2-oxobutyl-CoM, but this portion must be attached to CoM (2-sulfanylethane-1-sulfonate); no CoM analogs will substitute.
- Forms component II of a four-component enzyme system (comprising EC 4.4.1.23 (component I), EC 1.8.1.5 (component II), EC 1.1.1.268 (component III) and EC 1.1.1.269 (component IV)) that is involved in epoxyalkane carboxylation in Xanthobacter sp. strain Py2.
Class: Oxidoreductases (EC 1.-.-.-) > Acting on a sulfur group of donors (EC 1.8.-.-) > With NAD(+) or NADP(+) as acceptor (EC 1.8.1.-)
Rhea reactions: coenzyme M + acetoacetate + NADP(+) = 2-oxopropyl-coenzyme M + CO2 + NADPH (RHEA:16977)
Cofactors recorded on its proteins: FAD (1)
Pathways recorded on its proteins:
- Alkene metabolism; propylene degradation (1)

Swiss-Prot proteins (1 in 1 organisms):
- Xanthobacter versatilis: xecC (Q56839)
